BIRC2 ubiquitinates RIPK1, leading to its degradation (Human).
Organism: Homo sapiens
Type: Gene Ontology causal activity model
Gene products: BIRC2, CASP3, CASP8, FADD, RIPK1, TRADD

Steps, upstream to downstream:
1. ubiquitin protein ligase activity, enabled by BIRC2 [direct assay: PMID 29452637]
   input: RIPK1 [PMID 29452637]
   occurs in: cytoplasm [PMID 18239673]
   part of: protein K48-linked ubiquitination (part of proteasome-mediated ubiquitin-dependent protein catabolic process (part of negative regulation of extrinsic apoptotic signaling pathway via death domain receptors)) [PMID 29452637]
   directly negatively regulates (-) step 2 (RIPK1 signaling adaptor activity) [direct assay: PMID 29452637]

2. signaling adaptor activity, enabled by RIPK1 (part of tumor necrosis factor receptor superfamily complex) [direct assay: PMID 41922760]
   input: FADD [PMID 8612133]; TRADD [PMID 8612133]
   part of: positive regulation of apoptotic process [PMID 8612133]
   directly positively regulates (+) step 3 (FADD protein-macromolecule adaptor activity) [direct assay: PMID 41922760]

3. protein-macromolecule adaptor activity, enabled by FADD [direct assay: PMID 16762833]
   input: CASP8 [PMID 16762833]
   occurs in: cytoplasm [PMID 22510408]
   part of: extrinsic apoptotic signaling pathway via death domain receptors [PMID 9184224]
   directly positively regulates (+) step 5 (CASP8 cysteine-type endopeptidase activity) [direct assay: PMID 16762833]; step 4 (CASP8 cysteine-type endopeptidase activity) [direct assay: PMID 16762833]

4. cysteine-type endopeptidase activity, enabled by CASP8 [direct assay: PMID 16920334]
   input: CASP3 [PMID 33852854]
   occurs in: cytoplasm [PMID 17167422]
   part of: protein maturation (part of extrinsic apoptotic signaling pathway via death domain receptors) [PMID 33852854]

5. cysteine-type endopeptidase activity, enabled by CASP8 [direct assay: PMID 21235526]
   input: RIPK1 [PMID 21235526]
   occurs in: cytoplasm [PMID 17167422]
   part of: negative regulation of ripoptosome assembly involved in necroptotic process (part of negative regulation of necroptotic process) [PMID 9184224]